A drug

## Properties
- Formula: C19H26NO4. Br
- Exact mass: 411.1045
- Mol weight: 412.32

## Efficacy
- Bronchodilator, Muscarinic acetylcholine receptor antagonist

## Pathways of the targets
- Calcium signaling pathway (hsa04020)
- Neuroactive ligand-receptor interaction (hsa04080)
- Cholinergic synapse (hsa04725)

## Interactions
- Drug interaction

## Class
- Neuropsychiatric agent
- DG01491  Muscarinic cholinergic receptor antagonist

Name of this drug: Oxitropium bromide (JAN/INN)
KEGG drug D01946
Also called: Tersigan (TN)

## Classification
- Anatomical Therapeutic Chemical (ATC) classification > R RESPIRATORY SYSTEM > R03 DRUGS FOR OBSTRUCTIVE AIRWAY DISEASES > R03B OTHER DRUGS FOR OBSTRUCTIVE AIRWAY DISEASES, INHALANTS > R03BB Anticholinergics > R03BB02 Oxitropium bromide
- Drug groups > Neuropsychiatric agent > DG01491  Muscarinic cholinergic receptor antagonist
- Target-based classification of drugs > G Protein-coupled receptors > Rhodopsin family > Acetylcholine (muscarinic) > CHRM

## Comment
- Tropane derivative, Quaternary ammonium compound
- ATC code: R03BB02

## Cross-references
- CAS: 30286-75-0
- PubChem: 7849008
- LigandBox: D01946
- J-GLOBAL: J364.407C
